Reaction: (-)-curcuquinone = (E)-gamma-bisabolene
Not balanced or not checked.
Compounds:
- (-)-curcuquinone (MNXM169474; seedM:cpd28803)
- (E)-gamma-bisabolene (MNXM4924; chebi:49239), C15H24, charge 0, SMILES CC(C)=CCC/C(C)=C1/CC=C(C)CC1

The same reaction in each source database:
- ModelSEED: (E)-gamma-Bisabolene = (-)-curcuquinone

Names: RXN-9247.c

Source identifiers: ModelSEED rxn28448
MetaNetX MNXR178310
